BIRC5: innate immunity interactions
Curated in InnateDB. Organism: Homo sapiens.

- BIRC2 physically interacts with BIRC5 (physical interaction). gst pull down, PMID 15218035; pull down, PMID 15218035; pull down, PMID 15665297
- BIRC3 physically interacts with BIRC5 (physical interaction). gst pull down, PMID 15218035; pull down, PMID 15218035
- BIRC5 interacts with MYB (physical association; BIRC5 dna). chromatin immunoprecipitation assay, T cell, T-lymphocyte cell line, PMID 21795403
- BIRC5 physically interacts with MAP3K5 (physical interaction). anti tag coimmunoprecipitation, epithelial cell, liver cancer cell, PMID 16540654
- BIRC5 physically interacts with XIAP (physical interaction). coimmunoprecipitation, epithelial cell, breast adenocarcinoma cell line, PMID 15218035; gst pull down, PMID 15218035; anti tag coimmunoprecipitation, PMID 15218035; anti tag coimmunoprecipitation, embryonic kidney cell line, PMID 17613533; pull down, PMID 15218035
- CASP3 physically interacts with BIRC5 (physical interaction). anti tag coimmunoprecipitation, kidney cell line, PMID 16540654; pull down, PMID 9850056; pull down, PMID 11170436; enzymatic study, PMID 11170436
- Complex of 4 interactors (physical association). anti tag coimmunoprecipitation, PMID 15218035
- DIABLO physically interacts with BIRC5 (physical interaction). anti tag coimmunoprecipitation, epithelial cell, liver cancer cell, PMID 16540654; pull down, PMID 12660240; pull down, PMID 23251006
- LEF1 interacts with BIRC5 (physical association; BIRC5 dna). chromatin immunoprecipitation assay, T cell, T-lymphocyte cell line, PMID 21795403